JRKL (Homo sapiens): relations recorded in Comparative Toxicogenomics Database

JRKL is affected by Delta(9)-tetrahydrocannabinol [PMID 29691375]; N(alpha)-methyl-L-tryptophan [PMID 31054353]; aflatoxin M1 [PMID 30928695]; amiodarone [PMID 19774075]; avobenzone [PMID 31016361]; benzo[a]pyrene [PMID 27901495]; copper(II) sulfate [PMID 19549813]; coumarin [PMID 35688186]; cyclosporin A [PMID 20106945, 21632981, 25562108]; hydrogen peroxide [PMID 18951874]; methylmercury chloride [PMID 28001369]; nickel sulfate [PMID 22714537]; pentanal [PMID 26079696]; perfluorooctane-1-sulfonic acid [PMID 27153767]; sunitinib [PMID 31533062]; urethane [PMID 28818685]; valproic acid [PMID 25979313, 28001369]; vorinostat [PMID 27188386].